Pathway figure: Control of synaptic function by endocannabinoid-mediated retrograde signaling
Paper: Control of synaptic function by endocannabinoid-mediated retrograde signaling. Masanobu KANO. Proc Jpn Acad Ser B Phys Biol Sci. 2014 Jul 31;90(7):235-250. PMC4237895, F3

Caption: Molecular mechanisms of eCB-STD. When a large Ca2+ elevation is caused by activation of voltage-gated Ca2+ channels or NMDARs, 2-AG is generated in a DGLα-dependent manner (a, CaER). A key enzyme of this pathway, which is expected to be activated by Ca2+ elevation and produce diacylglycerol, is not identified. When PLCβ is stimulated by activation of Gq/11-coupled receptors, diacylglycerol is generated and converted to 2-AG by DGLα (b, RER). When subthreshold activation of Gq/11-coupled receptors is combined with a small Ca2+ elevation, 2-AG is produced through PLCβ-dependent pathway because the receptor-driven PLCβ stimulation is Ca2+-dependent (c, Ca2+-assisted RER). 2-AG is released from postsynaptic neurons, activates presynaptic CB1R, and induces transient suppression of transmitter release. (Reproduced with modification from Ohno-Shosaku et al., 2012)).
